Non-canonical (alternative) NFKB activation pathway
Expression of NF-κB Isoforms and IKK Complex Subunits Differs in Peripheral Blood Mononuclear Cells (PBMCs) of Patients with Meningiomas: A Pilot Study. Ewa Kowalewska, et al. Life (Basel). 2026 Jun;16(6). PMC13301613, F2

Schematic representation of the non-canonical (alternative) NF-κB activation pathway. Activation of the non-canonical NF-κB pathway is initiated by stimulation of selected receptors from the TNF receptor family, such as BAFF-R, CD40, or RANK, leading to activation of NF-κB-inducing kinase (NIK) in the cytoplasm. NIK phosphorylates and activates IKKα, which in turn catalyzes the phosphorylation of the p100 precursor within the NF-κB complex composed of p100 and RelB. Under resting conditions, p100 functions as an inhibitor by retaining RelB in the cytoplasm. Upon phosphorylation, p100 undergoes ubiquitination and partial degradation by the 26S proteasome, which removes its C-terminal region, resulting in the formation of the active p52 subunit. The p52-RelB complex subsequently translocates to the nucleus, where it binds to DNA and initiates transcription of target genes. Figure was created with BioRender

Possible Homo sapiens genes, matched automatically to the figure's text: TNF, CD40, RELB
